ModelSEED model template for mycobacteria. Each reaction is followed by the functional roles that bring it into a model.

NADPH + O2 + H+ + Formononetin <=> H2O + NADP + Calycosin (rxn02156; conditional)
NADPH + O2 + H+ + (6aR,11aR)-3,9-Dihydroxypterocarpan <=> H2O + NADP + (-)-Glycinol (rxn02470; conditional)
DMAPP + (-)-Glycinol <=> PPi + Glyceocarpin (rxn05032; conditional)
NADPH + O2 + H+ + Formononetin <=> H2O + NADP + 2'-Hydroformononetin (rxn04415; conditional)
NADPH + 2 H+ + 2'-Hydroformononetin <=> NADP + Vestitone (rxn04417; conditional)
NADPH + H+ + Vestitone <=> NADP + DMI (rxn23869; gapfilling)
2-Hydroxy-2,3-dihydrogenistein <=> H2O + H+ + Genistein (rxn04608; conditional)
S-Adenosyl-L-methionine + Genistein <=> S-Adenosyl-homocysteine + Prunetin (rxn04609; conditional)
UDP-glucose + Glycitein <=> UDP + Glycitin (rxn07532; conditional)
Malonyl-CoA + Glycitin <=> CoA + Malonylglycitin (rxn07533; conditional)
Malonyl-CoA + Daidzin <=> CoA + Malonyldaidzin (rxn07535; conditional)
H+ + 7-Hydroxy-2',4',5'-trimethoxyisoflavone <=> 9-Demethylmunduserone (rxn07550; gapfilling)
NADPH + O2 + H+ + Pseudobaptigenin => H2O + NADP + 2',7-Dihydroxy-4',5'-methylenedioxyisoflavone (rxn23877; gapfilling)
DMAPP + (-)-Glycinol <=> PPi + 4-Dimethylallylglycinol (rxn05033; conditional)

The pathway above is Isoflavonoid biosynthesis.